Organism: Arabidopsis thaliana
Source: AraCyc PMN 17

Reactions in order:
1. H+ + L-serine => ethanolamine + CO2 (EC 4.1.1)
   enzyme: serine decarboxylase, encoded by AT1G43710.1
2. ethanolamine + ATP => H+ + O-phosphoethanolamine + ADP (EC 2.7.1.82)
   enzyme: ethanolamine kinase, encoded by AT2G26830
3. H+ + O-phosphoethanolamine + CTP => CDP-ethanolamine + pyrophosphate (EC 2.7.7.14)
   enzyme: ethanolamine-phosphate cytidylyltransferase, encoded by AT2G38670
4. a 1,2-diacyl-sn-glycerol + CDP-ethanolamine => an L-1-phosphatidylethanolamine + CMP + H+ (EC 2.7.8.1)
   enzyme: ethanolaminephosphotransferase, encoded by ATAAPT2 (AT3G25585); inhibited by CMP, Ca2+
   enzyme: ethanolaminephosphotransferase, encoded by AT1G13560; inhibited by Ca2+, CMP

Genes (8): EMB1075, emb1187, PECT1, AAPT2, AAPT1, AT4G09760, AT1G74320, CK1

This is the pathway phosphatidylethanolamine biosynthesis II

Identifier: PWY4FS-6
Pathway class: Phosphatidylethanolamine Biosynthesis
Part of: superpathway of phospholipid biosynthesis II (plants)
References: PMID 17449644

Summary:
Supporting evidence for this pathway in Arabidopsis thaliana col: This pathway is on the list of Ubiquitous Plant Pathways (UPP) that was generated for the COMET project, which includes pathways that are thought to be present in all or most land plants. All UPP pathways are automatically imported into databases regardless of Pathologic predictions. Summary from MetaCyc: Phospholipids are the major structural components of biological membranes in plants, animals, and yeasts. In plants, phospholipids predominate extra-chloroplast membranes including the plasma membrane, mitochondria membrane, endoplasmic reticulum, and microsomal membrane, with phosphatidylcholine and phosphatidylethanolamine being the major constituents. Phospholipids are mostly synthesized in the endoplasmic reticulum membrane. Once synthesized, they are transported to other phospholipid containing membranes. At least three different pathways contribute to the biosynthesis of an L-1-phosphatidylethanolamine in plants: The decarboxylation pathway (phosphatidylserine and phosphatidylethanolamine biosynthesis I), the O-phosphoethanolamine transfer pathway (phosphatidylethanolamine biosynthesis II), and the base (head group) exchange pathway (phosphatidylethanolamine biosynthesis III). The phosphoethanolamine transfer pathway (this one) is believed to be the major pathway in plants.
